EC 3.4.21.102: C-terminal processing peptidase (BRENDA) (part 2 of 2)

Protein in Bacillus subtilis: studied in [Keiler 1998]; ctpB (O35002) [Mastny 2013]
Natural substrates and products in Bacillus subtilis: Protein + H2O -> ? (endogenous cleavage of proteins with hydrophobic or nonpolar residues at their C-terminal postions. Ala is preferred at the C-terminus, Ala or Tyr at the penultimate position, and Ala or Leu at the third position from the end. The cleavage site specificity is broad, with Ala, Ser, Val, and to a lesser extent Ile, Leu, Lys or Arg, preferred at the P1 position, and these same residues plus Met, Tyr, or Trp in P1' position.) [Keiler 1998]; membrane protein SpoIVFA + H2O -> ? (sequenctial processing by the enzyme together with protease 4B. The 4FA regulatory protein is composed of a globular N-terminal domain, a transmembrane helix (residues 73-90), an unstructured linker region and a compact C-terminal domain (residues 160-255, LytM-like) extending into the intermembrane space. 4B/CtpB-mediated removal of 4FA residues 131-154 induces sK maturation) [Mastny 2013]
Substrates and products in Bacillus subtilis: Protein + H2O -> ? (endogenous cleavage of proteins with hydrophobic or nonpolar residues at their C-terminal positions. Ala is preferred at the C-terminus, Ala or Tyr at the penultimate position, and Ala or Leu at the third postion from the end. The cleavage site specificity is broad, with Ala, Ser, Val, and to a lesser extent Ile, Leu, Lys or Arg, preferred at the P1 position, and these same residues plus Met, Tyr, or Trp in P1' position) [Keiler 1998]; membrane protein SpoIVFA + H2O -> ? [Mastny 2013]
Activators (+) in Bacillus subtilis: a peptide ligand, which copurifies and cocrystallizes with CtpB, is observed at the entrance of the protease tunnel near the catalytic triad, its binding to the PDZ domain stimulates the protease activity [Mastny 2013]
Function in Bacillus subtilis: evolution (the enzyme CtpB belongs to the widespread family of PDZ-proteases) [Mastny 2013]; the CtpB protease is organized as a dimeric ring with the catalytic site burried within a tunnel. The PDZ domain controls access to the protease tunnel. Residues Ser309, Lys334, and Gln338 function as catalytic triad mediating cleavage of the 4FA substrate. A peptide ligand, which copurifies and cocrystallizes with CtpB, is observed at the entrance of the protease tunnel near the catalytic triad [Mastny 2013]; physiological function (spore formation in Bacillus subtilis relies on a regulated intramembrane proteolysis pathway, involving the enzyme, that synchronizes mother-cell and forespore development. Activating protease CtpB assembles a gated protease tunnel regulating cell-cell signaling during spore formation. Activation of the SpoIV RIP pathway is induced by the concerted activity of enzyme CtpB and a second signaling protease, SpoIVB. Molecular basis of this SpoIV transmembrane signaling, the enzyme resembles a minimal version of a self-compartmentalizing protease regulated by a unique allosteric mechanism, overview) [Mastny 2013]
Subunits in Bacillus subtilis: dimer (the CtpB protease is organized as a dimeric ring with the catalytic site burried within a tunnel, domain organization of CtpB, overview) [Mastny 2013]
pH optimum in Bacillus subtilis: 7.5 (assay at) [Mastny 2013]
Temperature optimum in Bacillus subtilis: 25 °C (assay at) [Mastny 2013]
Crystal structure in Bacillus subtilis: purified recombinant enzyme, all CtpB crystals are grown at 19°C using sitting-drop vapor-diffusion method, X-ray diffraction structure determination and crystal structure analysis [Mastny 2013]
Cloning in Bacillus subtilis: expression of the His-tagged enzyme in Escherichia coli strains BL21(DE3)pLysS or B834(DE3) [Mastny 2013]
Purification in Bacillus subtilis: recombinant His-tagged enzyme from Escherichia coli strains BL21(DE3)pLysS or B834(DE3) by nickel affinity chromatography and gel filtration [Mastny 2013]
Names used in Bacillus subtilis: CtpB [Mastny 2013]

Protein in Tetradesmus obliquus: studied in [Liao 2000, Trost 1997, Bowyeer 1992]
Natural substrates and products in Tetradesmus obliquus: Protein + H2O -> ? [Liao 2000, Trost 1997]; D1 polypeptide of photosystem II + H2O -> ? (in vivo proteolytic processing of pre-D1, no other protease can compensate for its loss) [Trost 1997]
Substrates and products in Tetradesmus obliquus: D1 polypeptide of photosystem II + H2O -> ? (removal of the C-terminal extension) [Liao 2000]; D1 polypeptide of photosystem II + H2O -> ? [Trost 1997, Bowyeer 1992]
Inhibitors (-) in Tetradesmus obliquus: iodoacetamide (10 mM, 27% inhibition) [Bowyeer 1992]; phenylmethylsulfonyl fluoride (2 mM, 15% inhibition) [Bowyeer 1992]
Localisation in Tetradesmus obliquus: thylakoid (thylakoid lumen) [Bowyeer 1992]
Variants in Tetradesmus obliquus: L132M/L210M (crystallization data of selenomethionyl derivative) [Liao 2000]
Subunits in Tetradesmus obliquus: monomer (crystallization data) [Liao 2000]; monomer (1 * 35000, SDS-PAGE) [Bowyeer 1992]
Molecular weight in Tetradesmus obliquus: 35000 Da (gel filtration) [Bowyeer 1992]
pH optimum in Tetradesmus obliquus: 6.5 [Bowyeer 1992]
Crystal structure in Tetradesmus obliquus: crystal structure [Liao 2000]
Names used in Tetradesmus obliquus: D1P [Liao 2000]

Protein in Oryza sativa Indica Group: cultivar Kasalath [Yue 2010]
Natural substrates and products in Oryza sativa Indica Group: Cab1R protein precursor + H2O -> ? [Yue 2010]; Cab2R protein precursor + H2O -> ? [Yue 2010]; D1 polypeptide of photosystem II + H2O -> ? [Yue 2010]; ribulose-1,5-bisphosphate carboxylase/oxygenase small subunit precursor + H2O -> ? [Yue 2010]
Function in Oryza sativa Indica Group: physiological function (stromal processing peptidase is essential for chloroplast biogenesis at the early growth stage and for rice root development) [Yue 2010]
Localisation in Oryza sativa Indica Group: chloroplast [Yue 2010]
Source tissue in Oryza sativa Indica Group: leaf [Yue 2010]; root [Yue 2010]; seedling [Yue 2010]
Variants in Oryza sativa Indica Group: the Glu945 deletion mutant shows leaf chlorosis at the early seedling stage but inhibition of root growth during the whole growth period [Yue 2010]
Molecular weight in Oryza sativa Indica Group: 139000 Da (calculated from amino acid sequence) [Yue 2010]
Names used in Oryza sativa Indica Group: SPP [Yue 2010]; stromal processing peptidase [Yue 2010]

Protein in Pseudomonas aeruginosa: several strains, gene PA3257 or prc [Reiling 2005]; studied in [Hoge 2011]
Natural substrates and products in Pseudomonas aeruginosa: anti-sigma factor MucA + H2O -> ? (the Prc protease degrades mutants forms of MucA, the enzyme activity does not affect alginate production in strains with wild-type MucA, but MucA22 mutants show the mucoid phenotype, overview) [Reiling 2005]
Substrates and products in Pseudomonas aeruginosa: anti-sigma factor MucA + H2O -> ? [Reiling 2005]
Localisation in Pseudomonas aeruginosa: periplasm [Reiling 2005, Hoge 2011]; the enzyme is not detected in the cytoplasm or in the membrane [Hoge 2011]
Subunits in Pseudomonas aeruginosa: x * 43700, predicted from amino acid sequence [Hoge 2011]
Molecular weight in Pseudomonas aeruginosa: 43700 Da (x * 43700, predicted from amino acid sequence) [Hoge 2011]
Cloning in Pseudomonas aeruginosa: gene prc from three strains, DNA and amino acid sequence determination and analysis, prc is located in a gene cluster encoding an extreme stress response system composed of anti-sigma factor MucA, negative regulator MucB, and ECF alternative sigma factor AlgU, regulation, overview [Reiling 2005]; expressed in Escherichia coli S17.1 cells [Hoge 2011]
Names used in Pseudomonas aeruginosa: Prc protease [Reiling 2005]; CtpA [Hoge 2011]; PA5734 [Hoge 2011]

Protein in Brucella suis bv. 1: A0A0H3G8P9 (gene ctpA) [Bandara 2005]
Natural substrates and products in Brucella suis bv. 1: the enzyme belongs to the family of endoproteases involved in the maturation of proteins destined for the cell envelope [Bandara 2005]
Localisation in Brucella suis bv. 1: periplasm [Bandara 2005]
Variants in Brucella suis bv. 1: the enzyme-deficient strain 1330DELTActpa is generated by allelic exchange, the mutant produces smaller colonies on enriched agar plates and exhibits a 50% decrease in growth rate in enriched liquid medium and no growth in salt-free enriched medium, the mutant cells show a spherical shape, increased cell diameter, and membranes partially dissociated from the cell envelope compared to the wild-type cells, smooth phenotype, overview, the virulence of the wild-type strain 1330 is reduced by the mutant strain 1330DELTAcptA in murine spleen, overview [Bandara 2005]
Subunits in Brucella suis bv. 1: x * 42500, about, sequence calculation [Bandara 2005]
Molecular weight in Brucella suis bv. 1: 42500 Da (x * 42500, about, sequence calculation) [Bandara 2005]
Cloning in Brucella suis bv. 1: gene ctpA, DNA and amino acid sequence determination and analysis, genomic organization and structure, complementation of the mutant strain 1330DELTActpa by expression of wild-type gene ctpA [Bandara 2005]
Names used in Brucella suis bv. 1: carboxyl-terminal processing protease [Bandara 2005]; carboxyl-terminal protease [Bandara 2005]; CtpA [Bandara 2005]

Protein in Chlamydomonas reinhardtii: studied in [Richter 2005]
Reaction and mechanism in Chlamydomonas reinhardtii: the enzyme shows specific recognition of a C-terminal tripeptide, Xaa-Yaa-Zaa, in which Xaa is preferably Ala or Leu, Yaa is preferably Ala or Tyr, and Zaa is preferably Ala, but then cleaves at a variable distance from the C-terminus. A typical cleavage is -Ala-Ala-/-Arg-Ala-Ala-Lys-Glu-Asn-Tyr-Ala-Leu-Ala-Ala. In the plant chloroplast, the enzyme removes the C-terminal extension of the D1 polypeptide of photosystem II (reaction mechanism, process model, substrate recognition, overview) [Richter 2005]
Natural substrates and products in Chlamydomonas reinhardtii: broad substrate specificity, the stromal processing peptidase has a function in the chloroplast import pathway by cleaving the N-terminal transit peptide of pre-proteins translocated from the cytosol, overview [Richter 2005]; pre-RBCS protein + H2O -> RBCS protein + transit peptide [Richter 2005]
Substrates and products in Chlamydomonas reinhardtii: substrate recognition by specific protein-protein interaction, endoprotease activity, overview [Richter 2005]
Metals and ions in Chlamydomonas reinhardtii: Zn2+ (the enzyme contains a HXXEH zinc-binding motif) [Richter 2005]
Localisation in Chlamydomonas reinhardtii: thylakoid [Richter 2005]
Names used in Chlamydomonas reinhardtii: the enzyme probably belongs to the M16 peptidase family [Richter 2005]; SPP [Richter 2005]; stromal processing peptidase [Richter 2005]

Protein in Lotus japonicus / Medicago truncatula / Oryza sativa: studied in [Richter 2005]
Reaction and mechanism in Lotus japonicus / Medicago truncatula / Oryza sativa: the enzyme shows specific recognition of a C-terminal tripeptide, Xaa-Yaa-Zaa, in which Xaa is preferably Ala or Leu, Yaa is preferably Ala or Tyr, and Zaa is preferably Ala, but then cleaves at a variable distance from the C-terminus. A typical cleavage is -Ala-Ala-/-Arg-Ala-Ala-Lys-Glu-Asn-Tyr-Ala-Leu-Ala-Ala. In the plant chloroplast, the enzyme removes the C-terminal extension of the D1 polypeptide of photosystem II (reaction mechanism, process model, substrate recognition, overview) [Richter 2005]
Natural substrates and products in Lotus japonicus / Medicago truncatula / Oryza sativa: broad substrate specificity, the stromal processing peptidase has a function in the chloroplast import pathway by cleaving the N-terminal transit peptide of pre-proteins translocated from the cytosol, overview [Richter 2005]
Substrates and products in Lotus japonicus / Medicago truncatula / Oryza sativa: substrate recognition by specific protein-protein interaction, endoprotease activity, overview [Richter 2005]
Metals and ions in Lotus japonicus / Medicago truncatula / Oryza sativa: Zn2+ (the enzyme contains a HXXEH zinc-binding motif) [Richter 2005]
Localisation in Lotus japonicus / Medicago truncatula / Oryza sativa: chloroplast stroma [Richter 2005]
Cloning in Lotus japonicus / Medicago truncatula / Oryza sativa: sequence analysis [Richter 2005]
Names used in Lotus japonicus / Medicago truncatula / Oryza sativa: the enzyme probably belongs to the M16 peptidase family [Richter 2005]; SPP [Richter 2005]; stromal processing peptidase [Richter 2005]

Protein in Anabaena sp.: strain PCC 7120, ORF ALL1021 [Richter 2005]
Reaction and mechanism in Anabaena sp.: the enzyme shows specific recognition of a C-terminal tripeptide, Xaa-Yaa-Zaa, in which Xaa is preferably Ala or Leu, Yaa is preferably Ala or Tyr, and Zaa is preferably Ala, but then cleaves at a variable distance from the C-terminus. A typical cleavage is -Ala-Ala-/-Arg-Ala-Ala-Lys-Glu-Asn-Tyr-Ala-Leu-Ala-Ala. In the plant chloroplast, the enzyme removes the C-terminal extension of the D1 polypeptide of photosystem II (reaction mechanism, process model, substrate recognition, overview) [Richter 2005]
Natural substrates and products in Anabaena sp.: broad substrate specificity, the stromal processing peptidase has a function in the chloroplast import pathway by cleaving the N-terminal transit peptide of pre-proteins translocated from the cytosol, overview [Richter 2005]
Substrates and products in Anabaena sp.: substrate recognition by specific protein-protein interaction, endoprotease activity, overview [Richter 2005]
Metals and ions in Anabaena sp.: Zn2+ (the enzyme contains a HXXEH zinc-binding motif) [Richter 2005]
Localisation in Anabaena sp.: thylakoid [Richter 2005]
Names used in Anabaena sp.: the enzyme probably belongs to the M16 peptidase family [Richter 2005]; SPP [Richter 2005]; stromal processing peptidase [Richter 2005]

Protein in Plasmodium falciparum: Q8MVZ1 (putative stromal processing peptidase) [Richter 2005]
Reaction and mechanism in Plasmodium falciparum: the enzyme shows specific recognition of a C-terminal tripeptide, Xaa-Yaa-Zaa, in which Xaa is preferably Ala or Leu, Yaa is preferably Ala or Tyr, and Zaa is preferably Ala, but then cleaves at a variable distance from the C-terminus. A typical cleavage is -Ala-Ala-/-Arg-Ala-Ala-Lys-Glu-Asn-Tyr-Ala-Leu-Ala-Ala. In the plant chloroplast, the enzyme removes the C-terminal extension of the D1 polypeptide of photosystem II (reaction mechanism, process model, substrate recognition, overview) [Richter 2005]
Natural substrates and products in Plasmodium falciparum: broad substrate specificity, the stromal processing peptidase has a function in the apicoplast import pathway by cleaving the N-terminal transit peptide of pre-proteins translocated from the cytosol, overview [Richter 2005]
Substrates and products in Plasmodium falciparum: substrate recognition by specific protein-protein interaction, endoprotease activity, overview [Richter 2005]
Metals and ions in Plasmodium falciparum: Zn2+ (the enzyme contains a HXXEH zinc-binding motif) [Richter 2005]
Localisation in Plasmodium falciparum: apicoplast [Richter 2005]
Names used in Plasmodium falciparum: the enzyme probably belongs to the M16 peptidase family [Richter 2005]; SPP [Richter 2005]; stromal processing peptidase [Richter 2005]

Protein in Clonostachys rosea: synonym Gliocladium roseum, anamorph of Bionectria ochrdeuca [Zou 2010]
Substrates and products in Clonostachys rosea: Suc-Ala-Ala-Pro-Phe-4-nitroanilide + H2O -> Suc-Ala-Ala-Pro-Phe + 4-nitroaniline [Zou 2010]
Function in Clonostachys rosea: physiological function (PrC plays a protective role in oxidative stress in Clonostachys rosea. PrC is required for protection against stress-induced inhibition of conidial germination in the presence of nematode cuticle and plays a role in scavenging reactive oxygen species by oxidants and heat shock) [Zou 2010]
Expression in Clonostachys rosea: hyperosmotic shock (0.5-1.5 M NaCl) and treatment with cadmium (0.01-0.1 mM) and lead (0.02-0.2 mM) do not affect the expression of prC [Zou 2010]; up-regulated (the mRNA expression of prC is up-regulated by oxidants (0.5 mM of H2O2 and 5 mM of menadione achieve a maximal effect after 20 min) and heat shock (maximal effect after 20 min at 33-37°C), most likely through the stress response element) [Zou 2010]
Localisation in Clonostachys rosea: extracellular [Zou 2010]
Source tissue in Clonostachys rosea: conidium [Zou 2010]
Names used in Clonostachys rosea: PrC [Zou 2010]

Protein in Heterosigma akashiwo: studied in [Chaal 2003]
Substrates and products in Heterosigma akashiwo: maize preOEC17 -> OEC17 + presequence (precursor of thylakoid lumen protein OEC17) [Chaal 2003]; prePsbO + H2O -> PsbO + presequence (precursor of thylakoid lumen protein PsbO or OEC33) [Chaal 2003]
Inhibitors (-) in Heterosigma akashiwo: (5S)-SB 214357 (penem inhibitor, 1 mM, complete loss of activity) [Chaal 2003]; not inhibitory: EDTA, EGTA, leupeptin, phenylmethylsulfonyl fluoride, iodoacetic acid [Chaal 2003]
Stability in Heterosigma akashiwo: treatment with more than 0.15% v/v Triton X-100 results in loss of enzyme activity [Chaal 2003]

Protein in Crocosphaera subtropica ATCC 51142: psbA4 (B1WZS6) [Wegener 2015]
Function in Crocosphaera subtropica ATCC 51142: physiological function heterologous expression in the 4E-3 mutant strain of the model non-nitrogen-fixing cyanobacterium Synechocystis sp. PCC 6803, which lacks any psbA gene. The resultant strain cannot grow photoautotrophically. These Synechocystis 6803 cells are incapable of PSII-mediated oxygen evolution. This D1 isoform, sentinel D1, represents a class of D1 protein that, when incorporated in a PSII complex, ensures that PSII cannot mediate water oxidation, thus allowing oxygen-sensitive processes such as nitrogen fixation to occur in cyanobacterial cells [Wegener 2015]
Expression in Crocosphaera subtropica ATCC 51142: isoform cPsbA4 is exclusively expressed during nighttime additional information [Wegener 2015]
Cloning in Crocosphaera subtropica ATCC 51142: expression in the non-nitrogen-fixing cyanobacterium Synechocystis sp. PCC 6803 [Wegener 2015]
Names used in Crocosphaera subtropica ATCC 51142: photosystem II protein D1 [Wegener 2015]; PsbA4 [Wegener 2015]

Protein in Staphylococcus aureus: studied in [Carroll 2014]
Function in Staphylococcus aureus: physiological function (disruption of the ctpA gene leads to decreased heat tolerance and increased sensitivity when exposed to components of the host immune system. The ctpA mutant strain is attenuated for virulence in a murine model of infection) [Carroll 2014]
Expression in Staphylococcus aureus: up-regulated (expression of the ctpA gene encoding C-terminal processing protease is maximal upon exposure to conditions encountered during infection) [Carroll 2014]
Localisation in Staphylococcus aureus: cell wall [Carroll 2014]
Names used in Staphylococcus aureus: C-terminal processing protease [Carroll 2014]; CtpA [Carroll 2014]

Protein in Xanthomonas oryzae pv. oryzae: studied in [Deng 2014]
Function in Xanthomonas oryzae pv. oryzae: physiological function (protease Prc is involved in virulence. Mutation of Prc also results in susceptibility to multiple environmental stresses, including H2O2, sodium dodecylsulfate, and osmolarity stresses. The amounts of 34 periplasmic proteins are lower in the Prc mutant than in wild-type. These proteins are associated with proteolysis, biosynthesis of macromolecules, carbohydrate or energy metabolism, signal transduction, and protein translocation or folding. Prc stabilizes and directly binds to dipeptidyl peptidase DppP which contributes to full virulence) [Deng 2014]
Localisation in Xanthomonas oryzae pv. oryzae: periplasm [Deng 2014]
Names used in Xanthomonas oryzae pv. oryzae: PrC [Deng 2014]; PXO_04290 [Deng 2014]

Protein in Synechocystis sp. PCC 6803: ctpA (Q55669) [Selao 2016]
Substrates and products in Synechocystis sp. PCC 6803: core protein S1 precursor + H2O -> ? [Selao 2016]
Function in Synechocystis sp. PCC 6803: physiological function (photosystem II core protein D1 is inserted into the thylakoid membrane with a C-terminal extension which requires cleavage by C-terminal processing protease CtpA, to allow subsequent assembly of the oxygen-evolving complex. D1 precursor insertion as well as its conversion to mature D1 under various light conditions is seen only in the thylakoid membrane) [Selao 2016]
Localisation in Synechocystis sp. PCC 6803: membrane [Selao 2016]; thylakoid [Selao 2016]

Protein in Rhizobium leguminosarum: biovar viciae [Gilbert 2007]
Natural substrates and products in Rhizobium leguminosarum: critical for the viability when cells are grown on complex semi-solid media, not essential when cells are grown in complex liquid media, enzyme function affects the permeability of the cell wall [Gilbert 2007]
Cloning in Rhizobium leguminosarum: creation of non functional mutants by insertional mutagenesis, strains carrying the mutation are growth deficient, and more sensitive to desiccation and detergents than the wild type strain [Gilbert 2007]
Names used in Rhizobium leguminosarum: CtpA [Gilbert 2007]

Protein in Bartonella bacilliformis / Haemophilus influenzae / Neisseria gonorrhoeae: studied in [Keiler 1998]
Natural substrates and products in Bartonella bacilliformis / Haemophilus influenzae / Neisseria gonorrhoeae: Protein + H2O -> ? (endogenous cleavage of proteins with hydrophobic or nonpolar residues at their C-terminal postions. Ala is preferred at the C-terminus, Ala or Tyr at the penultimate position, and Ala or Leu at the third position from the end. The cleavage site specificity is broad, with Ala, Ser, Val, and to a lesser extent Ile, Leu, Lys or Arg, preferred at the P1 position, and these same residues plus Met, Tyr, or Trp in P1' position.) [Keiler 1998]
Substrates and products in Bartonella bacilliformis / Haemophilus influenzae / Neisseria gonorrhoeae: Protein + H2O -> ? (endogenous cleavage of proteins with hydrophobic or nonpolar residues at their C-terminal positions. Ala is preferred at the C-terminus, Ala or Tyr at the penultimate position, and Ala or Leu at the third postion from the end. The cleavage site specificity is broad, with Ala, Ser, Val, and to a lesser extent Ile, Leu, Lys or Arg, preferred at the P1 position, and these same residues plus Met, Tyr, or Trp in P1' position) [Keiler 1998]

Protein in Salmonella enterica: studied in [Hernandez 2013]
Function in Salmonella enterica: physiological function (Lack of protease Prc suppresses bile sensitivity in Dam-, Wec-, PhoP-, DamX-, and SeqA- mutants of Salmonella enterica, and increases bile resistance in the wild type. Changes in the activity of penicillin binding proteins PBP3, PBP4, PBP5/6 and PBP7 are detected in a Prc- background, suggesting that peptidoglycan remodeling might contribute to bile resistance) [Hernandez 2013]
Names used in Salmonella enterica: PrC [Hernandez 2013]

Protein in Thermosynechococcus vestitus: psbA2 (P0A446) [Sugiura 2012]
Substrates and products in Thermosynechococcus vestitus: the geometry of the TyrZ phenol group and its environment, likely the Tyr-O-H-Nepsilon-His bonding, are modified in isoform PsbA2-PSII when compared with isoforms PsbA(1/3)-PSII. They also point to the dynamics of the proton-coupled electron transfer processes associated with the oxidation of TyrZ being affected. The C144P and P173M substitutions in isoform PsbA2-PSII versus PsbA(1/3)-PSII, respectively located upstream of the alpha-helix bearing TyrZ and between the two alpha-helices bearing TyrZ and its hydrogen-bonded partner, His-190, are responsible for these changes [Sugiura 2012]
Names used in Thermosynechococcus vestitus: photosystem II protein D1 2 [Sugiura 2012]

Protein in Landoltia punctata: studied in [Booij-James 2009]
Natural substrates and products in Landoltia punctata: D1 polypeptide of photosystem II + H2O -> ? [Booij-James 2009]

Protein in Clonostachys rosea 611: synonym Gliocladium roseum, anamorph of Bionectria ochrdeuca [Zou 2010]
Substrates and products in Clonostachys rosea 611: Suc-Ala-Ala-Pro-Phe-4-nitroanilide + H2O -> Suc-Ala-Ala-Pro-Phe + 4-nitroaniline [Zou 2010]

Protein in Salmonella enterica SL1344: studied in [Hernandez 2013]

References:
[Keiler 1998] Keiler, K.C.; Sauer, R.T. Tsp protease (1998), Handbook of proteolytic enzymes (Barrett, A. J. , Rawlings, N. D. , Woessner, J. F. , eds. ) Academic Press, , 460-461.
[Liao 2000] Liao, D.I.; Qian, J.; Chisholm, D.A.; Jordan, D.B.; Diner, B.A. Crystal structures of the photosystem II D1 C-terminal processing protease (2000), Nat. Struct. Biol., 7, 749-753.
[Trost 1997] Trost, J.T.; Chisholm, D.A.; Jordan, D.B.; Diner, B.A. The D1 C-terminal processing protease of photosystem II from Scenedesmus obliquus. Protein purification and gene characterization in wild type and processing mutants (1997), J. Biol. Chem., 272, 20348-20356.
[Bowyeer 1992] Bowyeer, J.R.; Packer, J.C.L.; McCormack, B.A.; Whitelegge, J.P.; Robinson, C.; Taylor, M.A. Carboxyl-terminal processing of the D1 protein and photoactivation of water-splitting photosystem II. Partial purification and characterization of the processing enzyme from Scendesmus obliquus and Pisum sativum (1992), J. Biol. Chem., 267, 5424-5433.
[Chaal 2003] Chaal, B.K.; Ishida, K.i.; Green, B.R. A thylakoidal processing peptidase from the heterokont alga Heterosigma akashiwo (2003), Plant Mol. Biol., 52, 463-472.
[Bandara 2005] Bandara, A.B.; Sriranganathan, N.; Schurig, G.G.; Boyle, S.M. Carboxyl-terminal protease regulates Brucella suis morphology in culture and persistence in macrophages and mice (2005), J. Bacteriol., 187, 5767-5775.
[Reiling 2005] Reiling, S.A.; Jansen, J.A.; Henley, B.J.; Singh, S.; Chattin, C.; Chandler, M.; Rowen, D.W. Prc protease promotes mucoidy in mucA mutants of Pseudomonas aeruginosa (2005), Microbiology, 151, 2251-2261.
[Richter 2005] Richter, S.; Zhong, R.; Lamppa, G. Function of the stromal processing peptidase in the chloroplast import pathway (2005), Physiol. Plant., 123, 362-368.
[Gilbert 2007] Gilbert, K.B.; Vanderlinde, E.M.; Yost, C.K. Mutagenesis of the carboxy terminal protease CtpA decreases desiccation tolerance in Rhizobium leguminosarum (2007), FEMS Microbiol. Lett., 272, 65-74.
[Booij-James 2009] Booij-James, I.S.; Edelman, M.; Mattoo, A.K. Nitric oxide donor-mediated inhibition of phosphorylation shows that light-mediated degradation of photosystem II D1 protein and phosphorylation are not tightly linked (2009), Planta, 229, 1347-1352.
[Hoge 2011] Hoge, R.; Laschinski, M.; Jaeger, K.E.; Wilhelm, S.; Rosenau, F. The subcellular localization of a C-terminal processing protease in Pseudomonas aeruginosa (2011), FEMS Microbiol. Lett., 316, 23-30.
[Yue 2010] Yue, R.; Wang, X.; Chen, J.; Ma, X.; Zhang, H.; Mao, C.; Wu, P. A rice stromal processing peptidase regulates chloroplast and root development (2010), Plant Cell Physiol., 51, 475-485.
[Zou 2010] Zou, C.G.; Xu, Y.F.; Liu, W.J.; Zhou, W.; Tao, N.; Tu, H.H.; Huang, X.W.; Yang, J.K.; Zhang, K.Q. Expression of a serine protease gene prC is up-regulated by oxidative stress in the fungus Clonostachys rosea: implications for fungal survival (2010), PLoS ONE, 5, e13386.
[Mastny 2013] Mastny, M.; Heuck, A.; Kurzbauer, R.; Heiduk, A.; Boisguerin, P.; Volkmer, R.; Ehrmann, M.; Rodrigues, C.D.; Rudner, D.Z.; Clausen, T. CtpB assembles a gated protease tunnel regulating cell-cell signaling during spore formation in Bacillus subtilis (2013), Cell, 155, 647-658.
[Hernandez 2013] Hernandez, S.B.; Ayala, J.A.; Rico-Perez, G.; Garcia-del Portillo, F.; Casadesus, J. Increased bile resistance in Salmonella enterica mutants lacking Prc periplasmic protease (2013), Int. Microbiol., 16, 87-92.
[Sugiura 2012] Sugiura, M.; Ogami, S.; Kusumi, M.; Un, S.; Rappaport, F.; Boussac, A. Environment of TyrZ in photosystem II from Thermosynechococcus elongatus in which PsbA2 is the D1 protein (2012), J. Biol. Chem., 287, 13336-13347.
[Wegener 2015] Wegener, K.M.; Nagarajan, A.; Pakrasi, H.B. An atypical psbA gene encodes a sentinel D1 protein to form a physiologically relevant inactive photosystem II complex in cyanobacteria (2015), J. Biol. Chem., 290, 3764-3774.
[Carroll 2014] Carroll, R.; Rivera, F.; Cavaco, C.; Johnson, G.; Martin, D.; Shaw, L. The lone S41 family C-terminal processing protease in Staphylococcus aureus is localized to the cell wall and contributes to virulence (2014), Microbiology, 160, 1737-1748.
[Deng 2014] Deng, C.Y.; Deng, A.H.; Sun, S.T.; Wang, L.; Wu, J.; Wu, Y.; Chen, X.Y.; Fang, R.X.; Wen, T.Y.; Qian, W. The periplasmic PDZ domain-containing protein Prc modulates full virulence, envelops stress responses, and directly interacts with dipeptidyl peptidase of Xanthomonas oryzae pv. oryzae (2014), Mol. Plant Microbe Interact., 27, 101-112.
[Selao 2016] Selao, T.T.; Zhang, L.; Knoppova, J.; Komenda, J.; Norling, B. Photosystem II Assembly Steps Take Place in the Thylakoid Membrane of the Cyanobacterium Synechocystis sp. PCC6803 (2016), Plant Cell Physiol., 57, 95-104 .